Kinetic measurements of one enzymatic reaction
Mus musculus: carbonyl reductase (NADPH) (EC 1.1.1.184).
  forward direction; rate law Michaelis-Menten; pH 7, 25 °C; concentration(NADP+) 0.00025 M, Vmax/Km(Chloral hydrate) 0.07333 katal M^-1 g^-1, Km(Chloral hydrate) 0.0044 M, Vmax 0.0003217 katal g^-1

Reaction: NADP+ + Chloral hydrate <-> H+ + NADPH + Trichloroacetate (SABIO-RK)
MetaNetX Reaction: MNXR133626